Relations between molecules in a Homo sapiens pathway from Biofactoid.
These relations were computed from reaction records, so a cited paper may support only one of the underlying steps.

CEBPB controls expression of CXCL8 [PMID 2663993, 2664463, 3260265, 8234276, 8413215, 8413306 and 9 more]; MT-CO2.
RELA controls expression of CXCL8 [PMID 2663993, 2664463, 3260265, 8234276, 8413215, 8413306 and 22 more]; MT-CO2.
MT-CO2 controls production of prostaglandin E2.
Found in complexes with one another: CEBPB, RELA.

Genes (4): CEBPB, CXCL8, MT-CO2, RELA
Small molecules (1): prostaglandin E2

Pathway: COX2 regulates senescence secretome composition and senescence surveillance through PGE2.